Reaction: generic acyl-coa for wax esters + generic acyl alcohol for wax esters = CoA + generic wax esters
Not balanced or not checked.
Compounds:
- generic acyl-coa for wax esters (MNXM11662; seedM:cpd16599)
- generic acyl alcohol for wax esters (MNXM8640; seedM:cpd16600)
- CoA (MNXM727276; chebi:57287), C21H32N7O16P3S, charge -4, SMILES CC(C)(COP(=O)([O-])OP(=O)([O-])OC[C@H]1O[C@@H](N2C=NC3=C2N=CN=C3N)[C@H](O)[C@@H]1OP(=O)([O-])[O-])[C@@H](O)C(=O)NCCC(=O)NCCS
- generic wax esters (MNXM8648; seedM:cpd16668)

The same reaction in each source database:
- ModelSEED: generic acyl-coa for wax esters + generic acyl alcohol for wax esters = CoA + generic wax esters

Names: wax ester synthase; WAX-ESTER-SYNTHASE-RXN

Source identifiers: ModelSEED rxn12359
MetaNetX MNXR136933
